Candidate Homo sapiens genes, from OCR of the figure and alias matching: ATF4, ATF6, TRAF2, CASP9, CASP3, CASP12

Caption: ER stress leads to several redundant pathways for caspase activation that involve mitochondrial- dependent and independent pathways. Activated IRE1 recruits TRAF2 to elicit JNK phosphorylation and activation. Caspase 12 is a murine ER-associated proximal effector in the caspase activation cascade that activates procaspase 9 to cleave procaspase 3, the primary executioner of cell death. A second cell death signaling pathway activated by ER stress is mediated by transcriptional induction of genes encoding proapoptotic functions. Activation of PERK, ATF6 and possibly IRE1 lead to transcriptional induction of CHOP that induces apoptosis possibly through up-regulatng expression of the genes Gadd34, Dr5 and Trb3 or by inhibiting expression of the anti-apoptotic gene Bcl2. Mitochondrial ROS can be generated as a result of ER stress-induced Ca+2 release and depolarization of the inner mitochondrial membrane. Thus, oxidative stress in association of unresolved ER stress contributes to multiple pathways of cell death.
Paper: The Endoplasmic Reticulum and the Unfolded Protein Response. Jyoti D. Malhotra, et al. Semin Cell Dev Biol. ;18(6):716-731. PMC2706143, F3
Pathway figure: Endoplasmic Reticulum and the Unfolded Protein Response
